EIF-2B alpha/beta/delta subunits
Organism: Homo sapiens
Source: UniProt family, family

Members (4):
EIF2B1, EIF2B2, EIF2B4, MRI1